Fatty acid biosynthesis in Porphyromonas gingivalis (strain ATCC BAA-308 / W83)

Class: Lipid metabolism

Member: Acyl carrier protein, gene acpP (PG_1765), UniProt Q7MU10
  Location: Cytoplasm
  Function: Carrier of the growing fatty acid chain in fatty acid biosynthesis.
  Evidence for the pathway: by sequence model
Member: Beta-ketoacyl-[acyl-carrier-protein] synthase III, gene fabH (PG_2141), UniProt Q7MAV3, EC 2.3.1.180
  malonyl-[ACP] + acetyl-CoA + H(+) = 3-oxobutanoyl-[ACP] + CO2 + CoA [RHEA:12080]
  Location: Cytoplasm
  Evidence for the pathway: by sequence model
